Pathway figure: Montelukast and Acute Coronary Syndrome: The Endowed Drug
Paper: Montelukast and Acute Coronary Syndrome: The Endowed Drug. Basil Mohammed Alomair, et al. Pharmaceuticals (Basel). 2022 Sep;15(9):1147. PMC9500901, F1
Automatic matches of the figure's words to Homo sapiens gene names (unchecked): PLA2G1B, PLA2G2A, PLA2G6, PLA2G3, PLA2G5, PLA2G7, PLA2G10, PLA2G12A, PLA2G12B, PLA2G2C, PLA2G2D, PLA2G2E, PLA2G2F, PLA2G4A, PLA2G4C, PLA2G4D, ALOX5, ALOX5AP, P2RY12, CYSLTR1, CYSLTR2

Caption: Leukotriene pathway and its inhibitors: Membrane phospholipids hydrolyzed by phospholipase A to arachidonic acid (AA), which, by the action of 5-lipoxygenase (5-LO), convert to leukotriene A4 (LTA4). Further, LTA4 is converted to LTB4 by the action of LTA4 hydrolase and to cysteinleukotriene (CysLT) by the action of LTC4 synthase. CysLTs act on CysLT receptors (CysLT1R and CysLT2R).
